LM11 compound
organism not stated, Comparative Toxicogenomics Database, MeSH C521938

Interactions in context:
- LM11 compound binds to [ARF1 protein binds to Guanosine Diphosphate] (PMID 17563369, 18834864)
- LM11 compound results in decreased activity of [CYTH2 protein results in increased activity of ARF1 protein] (PMID 17563369)
- LM11 compound results in decreased activity of [CYTH2 protein results in increased activity of ARF5 protein] (PMID 17563369)
